Pathway figure: Yin and Yang of PDGF-mediated signaling pathway in the context of HIV infection and drug abuse
Paper: Yin and Yang of PDGF-mediated signaling pathway in the context of HIV infection and drug abuse. Honghong Yao, et al. J Neuroimmune Pharmacol. ;9(2):161-167. PMC3865168, F1

Caption: Yang role of PDGF-BB indicated that PDGF-BB-mediated engagement of the activation of TRPC 1 channels resulting in Ca2+ influx transients with subsequent activation of ERK/CREB, but not the Akt/NF-kB pathway, culminating in neuroprotection. Yin role of PDGF-BB indicated that exposure of cocaine leads to sigma receptor-mediated activation of ERK and JNK/Egr-1 or Notch pathways, result in PDGF-BB expression with concomitant BBB damage and neuroinflammation.
